iECUMN_1333: Murein Recycling
Organism: Escherichia coli UMN026
38 reactions and 29 genes.

1. D-alanine-D-alanine dipeptidase, EC 3.4.13.22
   D-Alanyl-D-alanine + H2O → 2 D-Alanine  (cytosol)
   Genes: ddpX [ECUMN_1742]

2. Murein D,D-endopeptidase (murein3px4p) (periplasm)
   H2O + Two disacharide linked murein units, tripeptide crosslinked tetrapeptide (A2pm->D-ala) (middle of chain) → Two linked disacharide tetrapeptide and tripeptide murein units (uncrosslinked, middle of chain)  (periplasm)
   Genes: dacB [ECUMN_3662] or mepA [ECUMN_2668] or pbpG [ECUMN_2468]

3. Murein lytic transglycosylase (murein4p3p) (periplasm)
   Two linked disacharide tetrapeptide and tripeptide murein units (uncrosslinked, middle of chain) → N-Acetyl-D-glucosamine(anhydrous)N-Acetylmuramyl-tripeptide + N-Acetyl-D-glucosamine(anhydrous)N-Acetylmuramyl-tetrapeptide  (periplasm)
   Genes: emtA [ECUMN_1484] or yfhD [ECUMN_2878] or mltC [ECUMN_3318] or slt [ECUMN_5023] or mltA [ECUMN_3143] or mltB [ECUMN_3022]

4. N-Acetyl-D-glucosamine(anhydrous)N-Acetylmuramyl-tripeptide amidase (periplasm)
   N-Acetyl-D-glucosamine(anhydrous)N-Acetylmuramyl-tripeptide + H2O → L-alanine-D-glutamate-meso-2,6-diaminoheptanedioate + N-Acetyl-D-glucosamine(anhydrous)N-Acetylmuramic acid  (periplasm)
   Genes: amiA [ECUMN_2756] or amiC [ECUMN_3144] or amiB [ECUMN_4702]

5. Tripeptide (LalaDgluMdap) transport via ABC system (periplasm)
   L-alanine-D-glutamate-meso-2,6-diaminoheptanedioate [periplasm] + ATP [cytosol] + H2O [cytosol] → L-alanine-D-glutamate-meso-2,6-diaminoheptanedioate [cytosol] + ADP [cytosol] + H+ [cytosol] + Phosphate [cytosol]
   Genes: mppA [ECUMN_1625] and oppB [ECUMN_1541] and oppC [ECUMN_1542] and oppD [ECUMN_1543] and oppF [ECUMN_1544]

6. L-alanyl-gamma-D-glutamyl-meso-diaminopimelate hydrolase
   L-alanine-D-glutamate-meso-2,6-diaminoheptanedioate + H2O → Meso-2,6-Diaminoheptanedioate + L-alanine-D-glutamate  (cytosol)
   Genes: mpaA [ECUMN_1621]

7. L-alanyl-gamma-glutamate epimerase, EC 5.1.1.20
   L-alanine-D-glutamate ⇌ L-alanine-L-glutamate  (cytosol)
   Genes: ycjG [ECUMN_1620]

8. L-alanyl-gamma-L-glutamate peptidase, EC 3.4.13.18
   L-alanine-L-glutamate + H2O → L-Alanine + L-Glutamate  (cytosol)
   Genes: pepD [ECUMN_0303]

9. UDP-N-acetylmuramate:L-alanyl-gamma-D-glutamyl-meso-diaminopimelate ligase
   L-alanine-D-glutamate-meso-2,6-diaminoheptanedioate + ATP + UDP-N-acetylmuramate → ADP + H+ + Phosphate + UDP-N-acetylmuramoyl-L-alanyl-D-gamma-glutamyl-meso-2,6-diaminopimelate  (cytosol)
   Genes: mpl [ECUMN_4766]

10. GlcNAc-anhMurNAc transport in via proton symport (periplasm)
   N-Acetyl-D-glucosamine(anhydrous)N-Acetylmuramic acid [periplasm] + H+ [periplasm] → N-Acetyl-D-glucosamine(anhydrous)N-Acetylmuramic acid [cytosol] + H+ [cytosol]
   Genes: ampG [ECUMN_0472]

11. N-Acetyl-D-glucosamine(anhydrous)N-Acetylmuramyl beta -1,4-N-acetylglucosaminidase
   N-Acetyl-D-glucosamine(anhydrous)N-Acetylmuramic acid + H2O → N-Acetyl-D-glucosamine + 1,6-anhydrous-N-Acetylmuramate  (cytosol)
   Genes: nagZ [ECUMN_1285]

12. N-acetylglucosamine kinase, EC 2.7.1.59
   N-Acetyl-D-glucosamine + ATP → N-Acetyl-D-glucosamine 6-phosphate + ADP + H+  (cytosol)
   Genes: ycfX [ECUMN_1297]

13. 1,6-anhydrous-N-Acetylmuramate kinase
   1,6-anhydrous-N-Acetylmuramate + ATP + H2O → N-acetylmuramate 6-phosphate + ADP + H+  (cytosol)
   Genes: anmK [ECUMN_1931]

14. GlcNAc-anhMurNAc tripeptide transport in via proton symport (periplasm)
   N-Acetyl-D-glucosamine(anhydrous)N-Acetylmuramyl-tripeptide [periplasm] + H+ [periplasm] → N-Acetyl-D-glucosamine(anhydrous)N-Acetylmuramyl-tripeptide [cytosol] + H+ [cytosol]
   Genes: ampG [ECUMN_0472]

15. N-Acetyl-D-glucosamine(anhydrous)N-Acetylmuramyl-tripeptide amidase
   N-Acetyl-D-glucosamine(anhydrous)N-Acetylmuramyl-tripeptide + H2O → L-alanine-D-glutamate-meso-2,6-diaminoheptanedioate + N-Acetyl-D-glucosamine(anhydrous)N-Acetylmuramic acid  (cytosol)
   Genes: ampD [ECUMN_0107]

16. N-Acetyl-D-glucosamine(anhydrous)N-Acetylmuramyl-tripeptide beta -1,4-N-acetylglucosaminidase
   N-Acetyl-D-glucosamine(anhydrous)N-Acetylmuramyl-tripeptide + H2O → N-Acetyl-D-glucosamine + 1,6-anhydrous-N-Acetylmuramyl-tripeptide  (cytosol)
   Genes: nagZ [ECUMN_1285]

17. Anhydrous-N-Acetylmuramyl-tripeptide amidase
   1,6-anhydrous-N-Acetylmuramyl-tripeptide + H2O → L-alanine-D-glutamate-meso-2,6-diaminoheptanedioate + 1,6-anhydrous-N-Acetylmuramate  (cytosol)
   Genes: ampD [ECUMN_0107]

18. N-Acetyl-D-glucosamine(anhydrous)N-Acetylmuramyl-tetrapeptide amidase (periplasm)
   N-Acetyl-D-glucosamine(anhydrous)N-Acetylmuramyl-tetrapeptide + H2O → L-alanine-D-glutamate-meso-2,6-diaminoheptanedioate-D-alanine + N-Acetyl-D-glucosamine(anhydrous)N-Acetylmuramic acid  (periplasm)
   Genes: amiA [ECUMN_2756] or amiC [ECUMN_3144] or amiB [ECUMN_4702]

19. Tetrapeptide L,D-carboxypeptidase (periplasm)
   L-alanine-D-glutamate-meso-2,6-diaminoheptanedioate-D-alanine + H2O → L-alanine-D-glutamate-meso-2,6-diaminoheptanedioate + D-Alanine  (periplasm)

20. Tetrapeptide (LalaDgluMdapDala) transport via ABC system (periplasm)
   L-alanine-D-glutamate-meso-2,6-diaminoheptanedioate-D-alanine [periplasm] + ATP [cytosol] + H2O [cytosol] → L-alanine-D-glutamate-meso-2,6-diaminoheptanedioate-D-alanine [cytosol] + ADP [cytosol] + H+ [cytosol] + Phosphate [cytosol]
   Genes: oppA [ECUMN_1540] and oppB [ECUMN_1541] and oppC [ECUMN_1542] and oppD [ECUMN_1543] and oppF [ECUMN_1544]

21. Tetrapeptide L,D-carboxypeptidase
   L-alanine-D-glutamate-meso-2,6-diaminoheptanedioate-D-alanine + H2O → L-alanine-D-glutamate-meso-2,6-diaminoheptanedioate + D-Alanine  (cytosol)
   Genes: ldcA [ECUMN_1483]

22. UDP-N-acetylmuramate:L-alanyl-gamma-D-glutamyl-meso-diaminopimelate-D-alanine ligase
   L-alanine-D-glutamate-meso-2,6-diaminoheptanedioate-D-alanine + ATP + UDP-N-acetylmuramate → ADP + H+ + Phosphate + UDP-N-acetylmuramoyl-L-alanyl-D-gamma-glutamyl-meso-2,6-diaminopimelate-D-alanine  (cytosol)
   Genes: mpl [ECUMN_4766]

23. UDP-N-acetylmuramoyl-L-alanyl-D-gamma-glutamyl-meso-2,6-diaminopimelate-D-alanine L,D-carboxypeptidase
   H2O + UDP-N-acetylmuramoyl-L-alanyl-D-gamma-glutamyl-meso-2,6-diaminopimelate-D-alanine → D-Alanine + UDP-N-acetylmuramoyl-L-alanyl-D-gamma-glutamyl-meso-2,6-diaminopimelate  (cytosol)
   Genes: ldcA [ECUMN_1483]

24. N-Acetyl-D-glucosamine(anhydrous)N-Acetylmuramyl-tetrapeptide L,D-carboxypeptidase (periplasmic)
   N-Acetyl-D-glucosamine(anhydrous)N-Acetylmuramyl-tetrapeptide + H2O → D-Alanine + N-Acetyl-D-glucosamine(anhydrous)N-Acetylmuramyl-tripeptide  (periplasm)

25. GlcNAc-anhMurNAc tetrapeptide transport in via proton symport (periplasm)
   N-Acetyl-D-glucosamine(anhydrous)N-Acetylmuramyl-tetrapeptide [periplasm] + H+ [periplasm] → N-Acetyl-D-glucosamine(anhydrous)N-Acetylmuramyl-tetrapeptide [cytosol] + H+ [cytosol]
   Genes: ampG [ECUMN_0472]

26. N-Acetyl-D-glucosamine(anhydrous)N-Acetylmuramyl-tetrapeptide amidase
   N-Acetyl-D-glucosamine(anhydrous)N-Acetylmuramyl-tetrapeptide + H2O → L-alanine-D-glutamate-meso-2,6-diaminoheptanedioate-D-alanine + N-Acetyl-D-glucosamine(anhydrous)N-Acetylmuramic acid  (cytosol)
   Genes: ampD [ECUMN_0107]

27. N-Acetyl-D-glucosamine(anhydrous)N-Acetylmuramyl-tetrapeptide L,D-carboxypeptidase
   N-Acetyl-D-glucosamine(anhydrous)N-Acetylmuramyl-tetrapeptide + H2O → D-Alanine + N-Acetyl-D-glucosamine(anhydrous)N-Acetylmuramyl-tripeptide  (cytosol)
   Genes: ldcA [ECUMN_1483]

28. N-Acetyl-D-glucosamine(anhydrous)N-Acetylmuramyl-tetrapeptide beta -1,4-N-acetylglucosaminidase
   N-Acetyl-D-glucosamine(anhydrous)N-Acetylmuramyl-tetrapeptide + H2O → N-Acetyl-D-glucosamine + 1,6-anhydrous-N-Acetylmuramyl-tetrapeptide  (cytosol)
   Genes: nagZ [ECUMN_1285]

29. Anhydrous-N-Acetylmuramyl-tetrapeptide amidase
   1,6-anhydrous-N-Acetylmuramyl-tetrapeptide + H2O → L-alanine-D-glutamate-meso-2,6-diaminoheptanedioate-D-alanine + 1,6-anhydrous-N-Acetylmuramate  (cytosol)
   Genes: ampD [ECUMN_0107]

30. Anhydrous-N-Acetylmuramyl-tetrapeptide L,D-carboxypeptidase
   1,6-anhydrous-N-Acetylmuramyl-tetrapeptide + H2O → D-Alanine + 1,6-anhydrous-N-Acetylmuramyl-tripeptide  (cytosol)
   Genes: ldcA [ECUMN_1483]

31. Murein D,D-endopeptidase (murein5px4p) (periplasm)
   H2O + Two disacharide linked murein units, pentapeptide crosslinked tetrapeptide (A2pm->D-ala) (middle of chain) → Two linked disacharide pentapeptide and tetrapeptide murein units (uncrosslinked, middle of chain)  (periplasm)
   Genes: dacB [ECUMN_3662] or mepA [ECUMN_2668] or pbpG [ECUMN_2468]

32. Murein D,D-endopeptidase (murein4px4px4p) (periplasm)
   H2O + Three disacharide linked murein units (tetrapeptide crosslinked tetrapeptide (A2pm->D-ala) & tetrapeptide corsslinked tetrapeptide (A2pm->D-ala)) (middle of chain) → Three disacharide linked murein units (tetrapeptide crosslinked tetrapeptide (A2pm->D-ala), one uncrosslinked tetrapaptide) (middle of chain)  (periplasm)
   Genes: dacB [ECUMN_3662] or mepA [ECUMN_2668] or pbpG [ECUMN_2468]

33. Murein lytic transglycosylase (murein4px4p4p) (periplasm)
   Three disacharide linked murein units (tetrapeptide crosslinked tetrapeptide (A2pm->D-ala), one uncrosslinked tetrapaptide) (middle of chain) → N-Acetyl-D-glucosamine(anhydrous)N-Acetylmuramyl-tetrapeptide + Two disacharide linked murein units, tetrapeptide corsslinked tetrapeptide (A2pm->D-ala) (middle of chain)  (periplasm)
   Genes: mltB [ECUMN_3022] or emtA [ECUMN_1484] or mltC [ECUMN_3318] or yfhD [ECUMN_2878] or slt [ECUMN_5023] or mltA [ECUMN_3143]

34. Murein D,D-endopeptidase (murein4px4p) (periplasm)
   H2O + Two disacharide linked murein units, tetrapeptide corsslinked tetrapeptide (A2pm->D-ala) (middle of chain) → Two linked disacharide tetrapeptide murein units (uncrosslinked, middle of chain)  (periplasm)
   Genes: dacB [ECUMN_3662] or mepA [ECUMN_2668] or pbpG [ECUMN_2468]

35. Murein lytic transglycosylase (murein4p4p) (periplasm)
   Two linked disacharide tetrapeptide murein units (uncrosslinked, middle of chain) → 2 N-Acetyl-D-glucosamine(anhydrous)N-Acetylmuramyl-tetrapeptide  (periplasm)
   Genes: yfhD [ECUMN_2878] or mltC [ECUMN_3318] or slt [ECUMN_5023] or mltA [ECUMN_3143] or mltB [ECUMN_3022] or emtA [ECUMN_1484]

36. Murein L,D-endopeptidase (murein3px3p) (periplasm)
   H2O + Two disacharide linked murein units, tripeptide crosslinked tripeptide (A2pm->A2pm) (middle of chain) → Two linked disacharide tripeptide murein units (uncrosslinked, middle of chain)  (periplasm)

37. Murein lytic transglycosylase (murein3p3p) (periplasm)
   Two linked disacharide tripeptide murein units (uncrosslinked, middle of chain) → 2 N-Acetyl-D-glucosamine(anhydrous)N-Acetylmuramyl-tripeptide  (periplasm)
   Genes: emtA [ECUMN_1484] or mltC [ECUMN_3318] or yfhD [ECUMN_2878] or slt [ECUMN_5023] or mltA [ECUMN_3143] or mltB [ECUMN_3022]

38. Murein L,D-endopeptidase (murein5px3p) (periplasm)
   H2O + Two disacharide linked murein units, pentapeptide corsslinked tripeptide (A2pm->A2pm) (middle of chain) → Two linked disacharide pentapeptide and tripeptide murein units (uncrosslinked, middle of chain)  (periplasm)